Folate Biosynthesis (SMP0012014, PW012874)

Organism: Arabidopsis thaliana
Category: Metabolite Pathway / Metabolic

Description
Folate biosynthesis is a pathway by which pterin and pABA precursors form tetrahydrofolate, an essential cofactor that takes part in various enzymatic reactions as a carrier for one-carbon units. Although tetrahydrofolate is synthesized in the mitochondrial matrix, the pterin and pABA branches occur in the cytosol and the chloroplast, respectively. The first reaction in the pABA branch is catalyzed by aminodeoxychorismate synthase (ADCS) whereby chorismate and L-glutamine is converted to aminodeoxychorismate and L-glutamic acid. The second reaction in the pABA branch is catalyzed by aminodeoxychorismate lyase (ADCL) whereby aminodeoxychorismate is converted to pABA, pyruvic acid, and a hydrogen ion. pABA then diffuses out of the chloroplast and into the mitochondrial matrix to be used in folate biosynthesis. From the pterin branch, hydroxymethyldihydropterin (HMDHP) is pumped into the mitochondria by a yet to be discovered HMDHP transporter. The bifunctional enzyme hydroxymethyldihydropterin pyrophosphokinase-dihydropteroate synthase (HPPK-DHPS), which requires magnesium as a cofactor, catalyzes consecutive steps that unites the pABA and pterin branches. The HPPK domain uses ATP to diphosphorylate HMDHP to HMDHP pyrophosphate, releasing AMP and a hydrogen ion in the process. The DHPS domain incorporates pABA, diffused out from the chloroplast, to form dihydropteroate and a diphosphate. Next, dihydrofolate (DHF) synthase catalyzes the ATP hydrolysis powered conversion of dihydropteroate and L-glutamic acid to dihydrofolate. Finally, the DHFR domain of the bifunctional enzyme dihydrofolate reductase-thymidylate synthase (DHFR-TS) reduces dihydrofolate to tetrahydrofolate with the help of NADPH and a hydrogen ion.

Proteins
HMDHP transporter (?, Z0Z000); HPPK-DHPS (AT1G69190, Q1ENB6); dihydrofolate synthase (GLA1, F4JYE9); aminodeoxychorismate lyase (ADCL, Q8L493); DHFR-TS (THY-1, Q05762); aminodeoxychorismate synthase (emb1997, Q8LPN3)

Metabolites
4-amino-4-deoxychorismate; 7,8-Dihydropteroic acid; 7,8-dihydrofolate monoglutamate; Adenosine diphosphate; Adenosine monophosphate; Adenosine triphosphate; Chorismate; HMDHP; HMDHP pyrophosphate; Hydrogen Ion; L-Glutamic acid; L-Glutamine; NADP; NADPH; Phosphate; Pyrophosphate; Pyruvic acid; Tetrahydrofolate; p-Aminobenzoic acid

Steps
1. Transport: HMDHP [Cytosol] => HMDHP [Mitochondrion]; transporter: HMDHP transporter (?)
2. HMDHP + Adenosine triphosphate => HMDHP pyrophosphate + Adenosine monophosphate + Hydrogen Ion; catalysed by HPPK-DHPS (AT1G69190); EC 2.7.6.3; in Mitochondrial Matrix
3. Chorismate + L-Glutamine => 4-amino-4-deoxychorismate + L-Glutamic acid; catalysed by aminodeoxychorismate synthase (emb1997); EC 2.6.1.85; in Chloroplast
4. 4-amino-4-deoxychorismate => Hydrogen Ion + Pyruvic acid + p-Aminobenzoic acid; catalysed by aminodeoxychorismate lyase (ADCL); EC 4.1.3.38; in Chloroplast
5. HMDHP pyrophosphate + p-Aminobenzoic acid => Pyrophosphate + 7,8-Dihydropteroic acid; catalysed by HPPK-DHPS (AT1G69190); EC 2.5.1.15; in Mitochondrial Matrix
6. Adenosine triphosphate + 7,8-Dihydropteroic acid + L-Glutamic acid => 7,8-dihydrofolate monoglutamate + Phosphate + Adenosine diphosphate + Hydrogen Ion; catalysed by dihydrofolate synthase (GLA1); EC 6.3.2.12; in Mitochondrial Matrix
7. 7,8-dihydrofolate monoglutamate + NADPH + Hydrogen Ion => NADP + Tetrahydrofolate; catalysed by DHFR-TS (THY-1); EC 1.5.1.3; in Mitochondrial Matrix

Linked pathways
Pterin Biosynthesis (Folate Precursor) (SMP0012013) via HMDHP; Shikimate Pathway (Chorismate Biosynthesis) (SMP0012009) via Chorismate; One Carbon Pool by Folate via Tetrahydrofolate

References
PMID 21275646, PMID 22915736, PMID 8374616, PMID 16466344, PMID 20851095, PMID 14745019, PMID 9734815, PMID 27862469, PMID 14593172, PMID 17289662, PMID 11130712, PMID 11752472